Complex: Coagulation factor XIIIa complex
Organism: Homo sapiens
Complex Portal accession: CPX-6231
Also called: Coagulation factor XIIIa complex; FXIII complex; Coagulation factor F13 complex; FXIIIa complex
Assembly: Heterotetramer

A protein-glutamine gamma-glutamyltransferase complex that is part of the last step of the coagulation pathway. Catalyzes the formation of gamma-glutamyl-epsilon-lysine cross-links between fibrin chains of fibrin complexes (CPX-6225), thus stabilizing the fibrin clot (CPX-6230). Also cross-links Alpha-2-antiplasmin (SERPINF2 , P08697), or fibronectin (CPX-6232), to the alpha chains of fibrin. Its zymogen form is initially activated by minor proteolysis by alpha-thrombin complex (CPX-6222) and calcium ions.

Gene Ontology: transferase complex (GO:1990234); calcium ion binding (GO:0005509); extracellular space (GO:0005615); blood coagulation, fibrin clot formation (GO:0072378); protein-glutamine gamma-glutamyltransferase activity (GO:0003810)

Components:
1. F13A1 (Coagulation factor XIII A chain, UniProt P00488), 2 copies
2. F13B (Coagulation factor XIII B chain, UniProt P05160), 2 copies

Disease: Factor XIII deficiency [MONDO:0002241]: an acquired or inherited coagulation disorder due to reduced levels and activity of factor XIII.; Congenital factor XIII deficiency [MONDO:0018029]: an inherited bleeding disorder due to reduced levels and activity of factor XIII (FXIII) and characterized by hemorrhagic diathesis frequently associated with spontaneous abortions and defective wound healing. Factor XIII deficiency is one of the most rare coagulation factor deficiencies.; Acquired factor XIII deficiency [MONDO:0021133]: an acquired coagulation disorder due to reduced levels and activity of factor XIII.; Factor XIII subunit A deficiency [HP:0040233 & MONDO:0013187]: an autosomal recessive hematologic disorder characterized by a life-long bleeding tendency, impaired wound healing and spontaneous abortion in affected women.
EC: 2.3.2.13
Rhea reactions: RHEA:54816
Evidence: biological system reconstruction evidence based on inference from background scientific knowledge used in manual assertion (ECO:0005547)
References: PMID 27363989, PMID 12524220